Isopentenyl diphosphate biosynthesis via DXP pathway in Moorella thermoacetica (strain ATCC 39073 / JCM 9320)

Class: Isoprenoid biosynthesis

Sub-pathway: isopentenyl diphosphate from 1-deoxy-D-xylulose 5-phosphate
Step 1 of 6: 1-deoxy-D-xylulose 5-phosphate reductoisomerase, gene dxr (Moth_1041), UniProt Q2RJN4, EC 1.1.1.267
  1-deoxy-D-xylulose 5-phosphate + NADPH + H(+) => 2-C-methyl-D-erythritol 4-phosphate + NADP(+) [RHEA:13717]
  Cofactors: Mg(2+), Mn(2+)
  Function: Catalyzes the NADPH-dependent rearrangement and reduction of 1-deoxy-D-xylulose-5-phosphate (DXP) to 2-C-methyl-D-erythritol 4-phosphate (MEP).
  Evidence for the pathway: by sequence model
Step 2 of 6: 2-C-methyl-D-erythritol 4-phosphate cytidylyltransferase, gene ispD (Moth_2487), UniProt Q2RFM0, EC 2.7.7.60
  2-C-methyl-D-erythritol 4-phosphate + CTP + H(+) = 4-CDP-2-C-methyl-D-erythritol + diphosphate [RHEA:13429]
  Function: Catalyzes the formation of 4-diphosphocytidyl-2-C-methyl-D-erythritol from CTP and 2-C-methyl-D-erythritol 4-phosphate (MEP).
  Evidence for the pathway: by sequence model
Step 3 of 6: 4-diphosphocytidyl-2-C-methyl-D-erythritol kinase, gene ispE (Moth_0072), UniProt Q2RMC8, EC 2.7.1.148
  4-CDP-2-C-methyl-D-erythritol + ATP = 4-CDP-2-C-methyl-D-erythritol 2-phosphate + ADP + H(+) [RHEA:18437]
  Evidence for the pathway: by sequence model
Step 4 of 6: 2-C-methyl-D-erythritol 2,4-cyclodiphosphate synthase, gene ispF (Moth_2486), UniProt Q2RFM1, EC 4.6.1.12
  4-CDP-2-C-methyl-D-erythritol 2-phosphate = 2-C-methyl-D-erythritol 2,4-cyclic diphosphate + CMP [RHEA:23864]
  Cofactors: a divalent metal cation
  Evidence for the pathway: by sequence model
